Organism: Escherichia coli O9:H4 (strain HS)

Member: 8-amino-7-oxononanoate synthase, gene bioF (EcHS_A0830), UniProt A7ZY32, EC 2.3.1.47
  6-carboxyhexanoyl-[ACP] + L-alanine + H(+) = (8S)-8-amino-7-oxononanoate + holo-[ACP] + CO2 [RHEA:42288]
  Cofactors: pyridoxal 5'-phosphate
  Function: Catalyzes the decarboxylative condensation of pimeloyl-[acyl-carrier protein] and L-alanine to produce 8-amino-7-oxononanoate (AON), [acyl-carrier protein], and carbon dioxide.
  Evidence for the pathway: by sequence model
Member: Pimeloyl-[acyl-carrier protein] methyl ester esterase, gene bioH (EcHS_A3609), UniProt A8A5M0, EC 3.1.1.85
  6-carboxyhexanoyl-[ACP] methyl ester + H2O = 6-carboxyhexanoyl-[ACP] + methanol + H(+) [RHEA:42700]
  Location: Cytoplasm
  Evidence for the pathway: by sequence model

Sub-pathway: biotin from 7,8-diaminononanoate
Step 2 of 2: Biotin synthase, gene bioB (EcHS_A0828), UniProt A7ZY31, EC 2.8.1.6
  (4R,5S)-dethiobiotin + (sulfur carrier)-SH + 2 reduced [2Fe-2S]-[ferredoxin] + 2 S-adenosyl-L-methionine = (sulfur carrier)-H + biotin + 2 5'-deoxyadenosine + 2 L-methionine + 2 oxidized [2Fe-2S]-[ferredoxin] [RHEA:22060]
  Cofactors: [4Fe-4S] cluster, [2Fe-2S] cluster
  Function: Catalyzes the conversion of dethiobiotin (DTB) to biotin by the insertion of a sulfur atom into dethiobiotin via a radical-based mechanism.
  Evidence for the pathway: by sequence model

Pathway: biotin biosynthesis (cofactor biosynthesis) in Escherichia coli O9:H4 (strain HS).
